Kinetic measurements of one enzymatic reaction
Arabidopsis thaliana: With NAD(+) or NADP(+) as acceptor (EC 1.1.1).
  forward direction; rate law Michaelis-Menten; recombinant; pH 7; concentration(NADPH) 0.0001 M, kcat 0.4 s^-1, kcat/Km((E)-2-Pentenal) 2000 M^-1 s^-1, Km((E)-2-Pentenal) 0.0002 M
Arabidopsis thaliana: With NAD(+) or NADP(+) as acceptor (EC 1.1.1), AKR4C9 (Q0PGJ6). Source: NADPH-dependent reductases involved in the detoxification of reactive carbonyls in plants (PMID 21169366).
  forward direction; rate law Michaelis-Menten; recombinant; pH 7; kcat 9.5 s^-1, kcat/Km((E)-2-Pentenal) 1.5e+04 M^-1 s^-1, concentration(NADPH) 0.0001 M, Km((E)-2-Pentenal) 0.00063 M
Arabidopsis thaliana: With NAD(+) or NADP(+) as acceptor (EC 1.1.1), ChlADR1 (Q9FZ42). Source: NADPH-dependent reductases involved in the detoxification of reactive carbonyls in plants (PMID 21169366).
  forward direction; rate law Michaelis-Menten; recombinant; pH 7; Km((E)-2-Pentenal) 9e-05 M, kcat 1.7 s^-1, concentration(NADPH) 0.0001 M, kcat/Km((E)-2-Pentenal) 1.89e+04 M^-1 s^-1
Arabidopsis thaliana: With NAD(+) or NADP(+) as acceptor (EC 1.1.1), SDR1 (Q9M2E2). Source: NADPH-dependent reductases involved in the detoxification of reactive carbonyls in plants (PMID 21169366).
  forward direction; rate law Michaelis-Menten; recombinant; pH 7; concentration(NADPH) 0.0001 M, Km((E)-2-Pentenal) 7e-05 M, kcat 0.27 s^-1, kcat/Km((E)-2-Pentenal) 3900 M^-1 s^-1
Arabidopsis thaliana: With NAD(+) or NADP(+) as acceptor (EC 1.1.1), ChlADR2 (Q9SQR2). Source: NADPH-dependent reductases involved in the detoxification of reactive carbonyls in plants (PMID 21169366).
  forward direction; rate law Michaelis-Menten; recombinant; pH 7; kcat/Km((E)-2-Pentenal) 1.07e+04 M^-1 s^-1, kcat 6.4 s^-1, Km((E)-2-Pentenal) 0.0006 M, concentration(NADPH) 0.0001 M

Reaction: H+ + NADPH + (E)-2-Pentenal <-> NADP+ + (E)-2-Penten-1-ol (SABIO-RK)